Left side:
- hexanoate: CHEBI:17120; formula C6H11O2, charge -1; SMILES CCCCCC(=O)[O-]
- NADPH [NADPH(4−)]: CHEBI:57783; formula C21H26N7O17P3, charge -4; SMILES NC(=O)C1=CN([C@@H]2O[C@H](COP(=O)([O-])OP(=O)([O-])OC[C@H]3O[C@@H](n4cnc5c(N)ncnc54)[C@H](OP(=O)([O-])[O-])[C@@H]3O)[C@@H](O)[C@H]2O)C=CC1
- ATP [ATP(4−)]: CHEBI:30616; formula C10H12N5O13P3, charge -4; SMILES Nc1ncnc2c1ncn2[C@@H]1O[C@H](COP(=O)([O-])OP(=O)([O-])OP(=O)([O-])[O-])[C@@H](O)[C@H]1O
- H(+) [hydron]: CHEBI:15378; formula H, charge 1; SMILES [H+]
Right side:
- hexanal: CHEBI:88528; formula C6H12O, charge 0; SMILES CCCCCC=O
- AMP [adenosine 5'-monophosphate(2−)]: CHEBI:456215; formula C10H12N5O7P, charge -2; SMILES Nc1ncnc2c1ncn2[C@@H]1O[C@H](COP(=O)([O-])[O-])[C@@H](O)[C@H]1O
- diphosphate [diphosphate(3−)]: CHEBI:33019; formula HO7P2, charge -3; SMILES O=P([O-])([O-])OP(=O)([O-])O
- NADP(+) [NADP(3−)]: CHEBI:58349; formula C21H25N7O17P3, charge -3; SMILES NC(=O)c1ccc[n+]([C@@H]2O[C@H](COP(=O)([O-])OP(=O)([O-])OC[C@H]3O[C@@H](n4cnc5c(N)ncnc54)[C@H](OP(=O)([O-])[O-])[C@@H]3O)[C@@H](O)[C@H]2O)c1
Reaction SMILES (left to right): CCCCCC(=O)[O-].NC1=NC=NC2=C1N=CN2[C@@H]1O[C@H](COP(=O)([O-])OP(=O)([O-])OP(=O)([O-])[O-])[C@@H](O)[C@H]1O.NC(=O)C1=CN([C@@H]2O[C@H](COP(=O)([O-])OP(=O)([O-])OC[C@H]3O[C@@H](N4C=NC5=C4N=CN=C5N)[C@H](OP(=O)([O-])[O-])[C@@H]3O)[C@@H](O)[C@H]2O)C=CC1.[H+]>>[H]C(=O)CCCCC.NC1=NC=NC2=C1N=CN2[C@@H]1O[C@H](COP(=O)([O-])[O-])[C@@H](O)[C@H]1O.O=P([O-])([O-])OP(=O)([O-])O.NC(=O)C1=CC=C[N+]([C@@H]2O[C@H](COP(=O)([O-])OP(=O)([O-])OC[C@H]3O[C@@H](N4C=NC5=C4N=CN=C5N)[C@H](OP(=O)([O-])[O-])[C@@H]3O)[C@@H](O)[C@H]2O)=C1
Status: approved, chemically balanced.

Enzymes curated in Swiss-Prot (1 proteins, 1 organisms):
- Neurospora crassa (strain ATCC 24698 / 74-OR23-1A / CBS 708.71 / DSM 1257 / FGSC 987): NCU05000, Carboxylic acid reductase (Q7RW48; physiological direction left-to-right; experimental; PMID:29515539)

Literature: PMID:29515539

These participants make up RHEA:68924: hexanoate + NADPH + ATP + H(+) = hexanal + AMP + diphosphate + NADP(+)
Specific form of: a carboxylate + NADPH + ATP + H(+) = an aldehyde + AMP + diphosphate + NADP(+) (RHEA:50916)
